Organism: Homo sapiens

Regulation collected from pathway and interaction resources:
- Binding partners, no direction known: CDC37 [SPIKE; PMID 12396231]; CHAF1A+CHAF1B+RBBP4 [SPIKE; PMID 12396231]; FAF1 [SPIKE; PMID 12396231]; FGF1 [SPIKE; PMID 12396231]; FGF2 [SPIKE; PMID 12396231]; HSP90AA1 [SPIKE; PMID 12396231]; NOLC1 [SPIKE; PMID 12396231]; SSRP1+SUPT16H [SPIKE; PMID 19639603]; TOP1 [SPIKE; PMID 12841581]

Intercellular roles and location: intracellular, receptor

Target: CSNK2A1+CSNK2B
Identifier: complex of P67870_P68400